DUR1,2, bifunctional urea carboxylase/allophanate hydrolase (Saccharomyces cerevisiae S288c)

Lipid-related gene in the LIPID MAPS Proteome Database (LMP007063). Gene ID 852507. UniProt P32528.

Synonyms: DUR80
EC Number: 6.3.4.6
Catalytic Activity: ATP + urea + HCO(3)(-) = ADP + phosphate + urea-1-carboxylate.
Catalytic Activity: Urea-1-carboxylate + H(2)O = 2 CO(2) + 2 NH(3).
Cofactor: Name=biotin; Xref=ChEBI:CHEBI:57586; Note=Biotin.;
Function: Hydrolysis of urea to ammonia and CO(2).
Induction: By allophanate or its non-metabolized analog oxalurate. Repressed in the presence of readily used nitrogen sources.
Pathway: Nitrogen metabolism; urea degradation; CO(2) and NH(3) from urea (allophanate route): step 1/2.
Pathway: Nitrogen metabolism; urea degradation; CO(2) and NH(3) from urea (allophanate route): step 2/2.
Similarity: Contains 1 ATP-grasp domain. {ECO:0000255 PROSITE- ProRule:PRU00409}.
Similarity: Contains 1 biotin carboxylation domain
Similarity: Contains 1 biotin carboxylation domain. {ECO:0000305}.
Similarity: Contains 1 biotinyl-binding domain
Similarity: Contains 1 biotinyl-binding domain. {ECO:0000255 PROSITE-ProRule:PRU01066, ECO:0000305}.
Subunit: Monomer.
KEGG pathways: Arginine and proline metabolism; Metabolic pathways
BioCyc pathways: superpathway of allantoin degradation in yeast; urea degradation; urea degradation I
GO function: allophanate hydrolase activity (IMP); ATP binding (IEA); biotin carboxylase activity (IEA); carbon-nitrogen ligase activity, with glutamine as amido-N-donor (IEA); metal ion binding (IEA); urea carboxylase activity (IMP)
GO process: allantoin catabolic process (TAS); arginine metabolic process (IEA); urea catabolic process (IMP)
Domains: ATP-grasp fold; ATP-grasp fold, subdomain 1; ATP-grasp fold, subdomain 2; Allophan_hydro_1; Allophan_hydro_2; Allophanate_hydrolase; Amidase; Amidase signature domain; Arg_repress_C-like; Biotin carboxylase, C-terminal; Biotin carboxylation domain; Biotin-binding site; Biotin/lipoyl attachment; Carbamoyl-phosphate synthase, large subunit, N-terminal; Carbamoyl-phosphate synthetase large subunit-like, ATP-binding domain; Cyclophilin-like domain; Pre-ATP-grasp domain; Rudiment single hybrid motif; Single hybrid motif; Urea_COase